The mechanism by which endothelium-derived AGGF1 attenuates ischaemic retinopathy
Endothelial AGGF1 promotes retinal angiogenesis by coordinating TNFSF12/FN14 signalling. Ying Cheng, et al. Nat Commun. 2025;16(NA). PMC11794540, F8

Endothelial AGGF1 deficiency ameliorates pathological angiogenesis in an OIR model. Mechanistically, AGGF1 expression in HRMECs is regulated by retinal hypoxia caused by pathological changes. Our study also suggests an action model through which AGGF1 promotes angiogenesis by activating the cell cycle via the AGGF1/TNFSF12/FN14 signalling pathway. Thus, we speculate that targeting the AGGF1/TNFSF12/FN14 signalling pathway could provide a therapy for the treatment of ischaemic retinopathy

Possible Homo sapiens genes, matched automatically to the figure's text: AGGF1, CCNA2, CCND1, CDK1, TNFSF12
